A human gene variant entry

Variations:
* mutations; OmimVar: 604933

Networks:
* Base excision repair (nt06504)

Diseases:
* Gastric cancer (H00018)
* Familial adenomatous polyposis (H01025)

The variant described above: MUTYH mutation
KEGG variant 4595v1, Homo sapiens
Type: Loss of function
Gene: MUTYH  adenine DNA glycosylase isoform 1

References:
* Sieber OM et al. Multiple colorectal adenomas, classic adenomatous polyposis, and germ-line mutations in MYH. N Engl J Med 348:791-9 (2003) doi:10.1056/NEJMoa025283
* Kim CJ et al. Genetic alterations of the MYH gene in gastric cancer. Oncogene 23:6820-2 (2004) doi:10.1038/sj.onc.1207574
